Tgif2 (MGI:MGI:1915299)
Organism: Mus musculus
Type: Gene Ontology causal activity model

Annotated activities:
- Tgif2 acts causally upstream of or within nodal signaling pathway [genetic interaction: PMID 20040491]
- Tgif2 acts causally upstream of or within regulation of gastrulation [genetic interaction: PMID 20040491]
- Tgif2 acts causally upstream of or within positive regulation of neuron differentiation [direct assay: PMID 18926818]
- Tgif2 acts causally upstream of or within retina development in camera-type eye (results in development of retina) [direct assay: PMID 18926818]